Nucleotide Salvage Pathway in Escherichia coli O55:H7 str. CB9615
Subsystem of iG2583_1286, a genome-scale metabolic model of Escherichia coli O55:H7 str. CB9615. It holds 140 reactions and 77 genes.

reaction | equation | compartment | EC | gene rule | PMID
2',3'-cyclic-nucleotide phosphodiesterase (UMP) (periplasm) | 2',3'-Cyclic UMP + H2O → 3 UMP + H+ | periplasm | 3.1.4.16 | cpdB | -
3'-nucleotidase (UMP) (periplasm) | 3 UMP + H2O → Phosphate + Uridine | periplasm | 3.1.3.6 | cpdB | -
2',3'-cyclic-nucleotide phosphodiesterase (CMP) (periplasm) | 2',3'-Cyclic CMP + H2O → 3 CMP + H+ | periplasm | 3.1.4.16 | cpdB | -
3'-nucleotidase (CMP) (periplasm) | 3 CMP + H2O → Cytidine + Phosphate | periplasm | 3.1.3.6 | cpdB | -
2',3'-cyclic-nucleotide phosphodiesterase (AMP) (periplasm) | 2',3'-Cyclic AMP + H2O → 3 AMP + H+ | periplasm | 3.1.4.16 | cpdB | -
3'-nucleotidase (AMP) (periplasm) | 3 AMP + H2O → Adenosine + Phosphate | periplasm | 3.1.3.6 | cpdB | -
2',3'-cyclic-nucleotide phosphodiesterase (GMP) (periplasm) | 2',3'-Cyclic GMP + H2O → Guanosine 3 phosphate + H+ | periplasm | 3.1.4.16 | cpdB | -
3'-nucleotidase (GMP) (periplasm) | Guanosine 3 phosphate + H2O → Guanosine + Phosphate | periplasm | 3.1.3.6 | cpdB | -
Adenylate kinase | AMP + ATP ⇌ 2 ADP | cytosol | 2.7.4.3 | adk | -
Adentylate kinase (GTP) | AMP + GTP ⇌ ADP + GDP | cytosol | 2.7.4.10, 2.7.4.4 | adk | -
Adenylate cyclase | ATP → CAMP + Diphosphate | cytosol | 4.6.1.1 | cyaA | -
3',5'-cyclic-nucleotide phosphodiesterase | CAMP + H2O → AMP + H+ | cytosol | 3.1.4.53, 3.1.4.17 | dos | -
ADPribose diphosphatase | ADPribose + H2O → AMP + 2 H+ + Alpha-D-Ribose 5-phosphate | cytosol | 3.6.1.13 | nudE or nudF | -
Ap4A synthetase | 2 ATP + H+ → P1,P4-Bis(5'-adenosyl) tetraphosphate + Diphosphate | cytosol | 2.7.7 | lysS | -
Ap4A hydrolase | P1,P4-Bis(5'-adenosyl) tetraphosphate + H2O → 2 ADP + 2 H+ | cytosol | 3.6.1.41 | apaH | -
Ap5A hydrolase | P1,P5-Bis(5'-adenosyl) pentaphosphate + H2O → ADP + ATP + 2 H+ | cytosol | 3.6.1.61 | apaH | -
AMP nucleosidase | AMP + H2O → Adenine + Alpha-D-Ribose 5-phosphate | cytosol | 3.2.2.4 | amn | -
Adenine deaminase | Adenine + H2O + H+ → Hypoxanthine + Ammonium | cytosol | 3.5.4.2 | ade | -
Hypoxanthine dehydrogenase | H2O + Hypoxanthine + NAD+ → H+ + NADH + Xanthine | cytosol | 1.17.1.4 | xdhA and xdhB and xdhC | -
Xanthine dehydrogenase | H2O + NAD+ + Xanthine → H+ + NADH + Urate | cytosol | 1.17.1.4 | xdhA and xdhB and xdhC | -
Xanthine phosphoribosyltransferase | 5-Phospho-alpha-D-ribose 1-diphosphate + Xanthine → Diphosphate + Xanthosine 5'-phosphate | cytosol | 2.4.2.8, 2.4.2.22 | gpt | -
5'-nucleotidase (XMP) | H2O + Xanthosine 5'-phosphate → Phosphate + Xanthosine | cytosol | 3.1.3.5 | surE | -
Xanthosine hydrolase | H2O + Xanthosine → D-Ribose + Xanthine | cytosol | 3.2.2.1 | rihC | -
Purine-nucleoside phosphorylase (Xanthosine) | Phosphate + Xanthosine ⇌ Alpha-D-Ribose 1-phosphate + Xanthine | cytosol | 2.4.2.1, 2.4.2.- | xapA | -
Purine-nucleoside phosphorylase (Adenosine) | Adenosine + Phosphate ⇌ Adenine + Alpha-D-Ribose 1-phosphate | cytosol | 2.4.2.1 | deoD | -
Adenine phosphoribosyltransferase | Adenine + 5-Phospho-alpha-D-ribose 1-diphosphate → AMP + Diphosphate | cytosol | 2.4.2.8, 2.4.2.7 | apt | -
Purine-nucleoside phosphorylase (Deoxyadenosine) | Deoxyadenosine + Phosphate ⇌ 2-Deoxy-D-ribose 1-phosphate + Adenine | cytosol | 2.4.2.1 | deoD | -
Deoxyuridine phosphorylase | Deoxyuridine + Phosphate ⇌ 2-Deoxy-D-ribose 1-phosphate + Uracil | cytosol | 2.4.2.3, 2.4.2.1, 2.4.2.4, 2.4.2.2 | deoA or deoD | -
Purine-nucleoside phosphorylase (Deoxyguanosine) | Deoxyguanosine + Phosphate ⇌ 2-Deoxy-D-ribose 1-phosphate + Guanine | cytosol | 2.4.2.1, 2.4.2.4 | deoD | -
Purine-nucleoside phosphorylase (Deoxyinosine) | Deoxyinosine + Phosphate ⇌ 2-Deoxy-D-ribose 1-phosphate + Hypoxanthine | cytosol | 2.4.2.1, 2.4.2.4 | deoD | -
Thymidine phosphorylase | Phosphate + Thymidine ⇌ 2-Deoxy-D-ribose 1-phosphate + Thymine | cytosol | 2.4.2.4, 2.4.2.2 | deoA | -
Hypoxanthine phosphoribosyltransferase (Hypoxanthine) | Hypoxanthine + 5-Phospho-alpha-D-ribose 1-diphosphate → IMP + Diphosphate | cytosol | 2.4.2.8 | gpt or hpt | -
5'-nucleotidase (IMP) | H2O + IMP → Inosine + Phosphate | cytosol | 3.1.3.5, 3.1.3.99 | surE | -
Inosine hydrolase | H2O + Inosine → Hypoxanthine + D-Ribose | cytosol | 3.2.2.8, 3.2.2.2, 3.2.2.1 | rihC | -
Purine-nucleoside phosphorylase (Inosine) | Inosine + Phosphate ⇌ Hypoxanthine + Alpha-D-Ribose 1-phosphate | cytosol | 2.4.2.15, 2.4.2.1 | deoD | -
Purine-nucleoside phosphorylase (Guanosine) | Guanosine + Phosphate ⇌ Guanine + Alpha-D-Ribose 1-phosphate | cytosol | 2.4.2.15, 2.4.2.1 | deoD | -
Guanine deaminase | Guanine + H2O + H+ → Ammonium + Xanthine | cytosol | 3.5.4.3 | guaD | -
Guanine phosphoribosyltransferase | Guanine + 5-Phospho-alpha-D-ribose 1-diphosphate → GMP + Diphosphate | cytosol | 2.4.2.8, 2.4.2.7, 2.4.2.22 | gpt or hpt | -
Guanylate kinase (GMP:ATP) | ATP + GMP ⇌ ADP + GDP | cytosol | 2.7.4.8 | gmk | -
5'-nucleotidase (GMP) | GMP + H2O → Guanosine + Phosphate | cytosol | 3.1.3.5 | surE | -
Guanosine kinase | ATP + Guanosine → ADP + GMP + H+ | cytosol | 2.7.1.73 | gsk | -
Pyrimidine-nucleoside phosphorylase (uracil) | Phosphate + Uridine ⇌ Alpha-D-Ribose 1-phosphate + Uracil | cytosol | 2.4.2.3, 2.4.2.2 | udp | -
Dihydrouracil dehydrogenase (NAD) | 5,6-dihydrouracil + NAD+ ⇌ H+ + NADH + Uracil | cytosol | 1.3.1.1 | yeiA and yeiT | -
Pyrimidine oxygenase | H+ + NADH + O2 + Uracil → NAD+ + Ureidoacrylate peracid | cytosol | - | rutA and rutF | -
Peroxyureidoacrylate hydrolase | H2O + Ureidoacrylate peracid → Carbamate + H+ + Peroxyaminoacrylate | cytosol | 3.5.1.110 | rutB | -
Carbamate deaminase | Carbamate + 2 H+ → CO2 + Ammonium | cytosol | 4.2.1.104, 3.5.1.110 | none (spontaneous) | -
Peroxyaminoacrylate reductase | NADH + Peroxyaminoacrylate → 3-Aminoacrylate + H2O + NAD+ | cytosol | - | rutC | -
3-aminoacrylate hydrolase | 3-Aminoacrylate + H2O + H+ → Malonate semialdehyde + Ammonium | cytosol | 3.5.1.- | rutD | -
Malonic semialdehyde reductase | H+ + Malonate semialdehyde + NADPH → 3-Hydroxypropanoate + NADP+ | cytosol | 1.1.1.298, 1.1.1.- | rutE or ydfG | -
Uracil phosphoribosyltransferase | 5-Phospho-alpha-D-ribose 1-diphosphate + Uracil → Diphosphate + UMP | cytosol | 2.4.2.9 | upp | -
5'-nucleotidase (UMP) | H2O + UMP → Phosphate + Uridine | cytosol | 3.1.3.5 | surE or yjjG | -
Uridine kinase (GTP:Uridine) | GTP + Uridine → GDP + H+ + UMP | cytosol | 2.7.1.48 | udk | -
UMP kinase | ATP + UMP ⇌ ADP + UDP | cytosol | 2.7.4.4, 2.7.4.22, 2.7.4.14 | cmk or pyrH | -
Insosine kinase | ATP + Inosine → ADP + H+ + IMP | cytosol | 2.7.1.73 | gsk | -
CMP nucleosidase | CMP + H2O → Cytosine + Alpha-D-Ribose 5-phosphate | cytosol | 3.2.2.10 | - | -
Cytosine deaminase | Cytosine + H2O + H+ → Ammonium + Uracil | cytosol | 3.5.4.1 | codA | -
ATP amine hydrolysis (spontaneous) | ATP + H2O + H+ → ITP + Ammonium | cytosol | 3.5.4.17, 3.5.4.18 | none (spontaneous) | -
Adentylate kinase (ITP) | AMP + ITP ⇌ ADP + IDP | cytosol | - | adk | -
Nucleoside-triphosphatase (ITP) | H2O + ITP → H+ + IDP + Phosphate | cytosol | 3.6.1.5 | rsgA or yjjX | -
Nucleoside triphosphate pyrophosphorylase (itp) | H2O + ITP → H+ + IMP + Diphosphate | cytosol | 3.6.1.8, 3.6.1.-, 3.6.1.9 | rdgB | -
Cytidylate kinase (CMP) | ATP + CMP ⇌ ADP + CDP | cytosol | 2.7.4.25, 2.7.4.14 | cmk | -
Nucleoside-diphosphate kinase (ATP:CDP) | ATP + CDP ⇌ ADP + CTP | cytosol | 2.7.4.6 | ndk or adk | -
Nucleoside-triphosphatase (CTP) | CTP + H2O → CDP + H+ + Phosphate | cytosol | 3.6.1.5, 3.6.1.15 | rsgA | -
Ribonucleoside-diphosphate reductase (CDP) | CDP + Reduced thioredoxin → DCDP + H2O + Oxidized thioredoxin | cytosol | 1.17.4.1 | ((nrdA and nrdB) and trxA) or ((nrdA and nrdB) and trxC) | -
Cytidylate kinase (dCMP) | ATP + DCMP ⇌ ADP + DCDP | cytosol | 2.7.4.13, 2.7.4.14, 2.7.4.25 | cmk | -
Nucleoside-diphosphate kinase (ATP:dCDP) | ATP + DCDP ⇌ ADP + DCTP | cytosol | 2.7.4.6 | adk or ndk | -
DCTP deaminase | DCTP + H2O + H+ → DUTP + Ammonium | cytosol | 3.5.4.13 | dcd | -
DUTP diphosphatase | DUTP + H2O → DUMP + H+ + Diphosphate | cytosol | 3.6.1.-, 3.6.1.23, 3.6.1.9 | dut or nudI | -
5'-nucleotidase (dUMP) | DUMP + H2O → Deoxyuridine + Phosphate | cytosol | 3.1.3.5, 3.1.3.89 | yfbR or surE or yjjG | -
Deoxyuridine kinase (ATP:Deoxyuridine) | ATP + Deoxyuridine → ADP + DUMP + H+ | cytosol | 2.7.1.145, 2.7.1.21 | tdk | -
Thymidylate synthase | DUMP + 5,10-Methylenetetrahydrofolate → 7,8-Dihydrofolate + DTMP | cytosol | 2.1.1.45 | thyA | -
DTMP kinase | ATP + DTMP ⇌ ADP + DTDP | cytosol | 2.7.4.13, 2.7.4.12, 2.7.4.9 | tmk | -
Nucleoside-diphosphate kinase (ATP:dTDP) | ATP + DTDP ⇌ ADP + DTTP | cytosol | 2.7.4.6 | adk or ndk | -
Nucleoside triphosphate pyrophosphorylase (dttp) | DTTP + H2O → DTMP + H+ + Diphosphate | cytosol | 3.6.1.19, 3.6.1.9 | mazG or nudI | -
5'-nucleotidase (dTMP) | DTMP + H2O → Phosphate + Thymidine | cytosol | 3.1.3.35, 3.1.3.89, 3.1.3.5 | yfbR or surE or yjjG | -
Thymidine kinase (ATP:thymidine) | ATP + Thymidine → ADP + DTMP + H+ | cytosol | 2.7.1.145, 2.7.1.21 | tdk | -
Uridylate kinase (dUMP) | ATP + DUMP ⇌ ADP + DUDP | cytosol | 2.7.4.13, 2.7.4.4, 2.7.4.9 | pyrH | -
Nucleoside-diphosphate kinase (ATP:dUDP) | ATP + DUDP ⇌ ADP + DUTP | cytosol | 2.7.4.6 | ndk or adk | -
Nucleoside triphosphate pyrophosphorylase (dctp) | DCTP + H2O → DCMP + H+ + Diphosphate | cytosol | 3.6.1.9, 3.6.1.12, 3.6.1.65 | mazG or nudI or nudG | -
5'-nucleotidase (dCMP) | DCMP + H2O → Deoxycytidine + Phosphate | cytosol | 3.1.3.5, 3.1.3.89 | surE or yfbR | -
Deoxycytidine deaminase | Deoxycytidine + H2O + H+ → Deoxyuridine + Ammonium | cytosol | 3.5.4.5 | cdd | -
Ribonucleoside-diphosphate reductase (CDP) (glutaredoxin) | CDP + Glutaredoxin (reduced) → DCDP + Glutaredoxin (oxidized) + H2O | cytosol | - | (grxA and (nrdE and nrdF)) or (grxC and (nrdE and nrdF)) or (grxD and (nrdE and nrdF)) or (grxB and (nrdE and nrdF)) | -
Nucleoside triphosphate pyrophosphorylase (ctp) | CTP + H2O → CMP + H+ + Diphosphate | cytosol | 3.6.1.8, 3.6.1.9, 3.6.1.65 | nudG or mazG | -
Ribonucleoside-triphosphate reductase (CTP) (flavodoxin) | CTP + 2 Flavodoxin reduced + 2 H+ → DCTP + 2 Flavodoxin semi oxidized + H2O | cytosol | - | (fldA and fpr and nrdD and nrdG) or (fldB and fpr and nrdD and nrdG) or (fldA and nrdD) or (fldB and nrdD) | -
Gp4G hydrolase | P1,P4-Bis(5'-guanosyl) tetraphosphate + H2O → 2 GDP + 2 H+ | cytosol | - | apaH | -
GTP amine hydrolysis (spontaneous) | GTP + H2O + H+ → Ammonium + XTP | cytosol | - | none (spontaneous) | -
Nucleoside-triphosphatase (XTP) | H2O + XTP → H+ + Phosphate + XDP | cytosol | 3.6.1 | yjjX | -
Nucleoside triphosphate pyrophosphorylase (xtp) | H2O + XTP → H+ + Diphosphate + Xanthosine 5'-phosphate | cytosol | 3.6.1.66, 3.6.1.- | rdgB | -
Guanylate cyclase | GTP → 3',5'-Cyclic GMP + Diphosphate | cytosol | 4.6.1.2, 4.6.1.1 | - | -
3',5'-cyclic-nucleotide phosphodiesterase | 3',5'-Cyclic GMP + H2O → GMP + H+ | cytosol | 3.1.4.35, 3.1.4.17 | dos | -
Nicotinate-nucleotide adenylyltransferase | ATP + H+ + Nicotinate D-ribonucleotide ⇌ Deamino-NAD+ + Diphosphate | cytosol | 2.7.7.18, 2.7.7.1 | nadD | -
Nucleoside-diphosphate kinase (ATP:GDP) | ATP + GDP ⇌ ADP + GTP | cytosol | 2.7.4.6 | adk or ndk | -
Nucleoside-diphosphate kinase (ATP:UDP) | ATP + UDP ⇌ ADP + UTP | cytosol | 2.7.4.6 | adk or ndk | -
Nucleoside triphosphate pyrophosphorylase (utp) | H2O + UTP → H+ + Diphosphate + UMP | cytosol | 3.6.1.8, 3.6.1.9 | mazG | -
Ribonucleoside-triphosphate reductase (UTP) (flavodoxin) | 2 Flavodoxin reduced + 2 H+ + UTP → DUTP + 2 Flavodoxin semi oxidized + H2O | cytosol | - | (fldA and fpr and nrdD and nrdG) or (fldB and fpr and nrdD and nrdG) or (fldA and nrdD) or (fldB and nrdD) | -
5'-nucleotidase (XMP) | H2O + Xanthosine 5'-phosphate → Phosphate + Xanthosine | periplasm | 3.1.3.5 | ushA or aphA | -
5'-nucleotidase (IMP) | H2O + IMP → Inosine + Phosphate | periplasm | 3.1.3.5, 3.1.3.99 | ushA or aphA | -
5'-nucleotidase (dIMP) (periplasm) | DIMP C10H12N4O7P + H2O → Deoxyinosine + Phosphate | periplasm | - | ushA or aphA | -
5'-nucleotidase (dUMP) | DUMP + H2O → Deoxyuridine + Phosphate | periplasm | 3.1.3.5, 3.1.3.89 | ushA or aphA | -
5'-nucleotidase (UMP) | H2O + UMP → Phosphate + Uridine | periplasm | 3.1.3.5 | ushA or aphA | -
5'-nucleotidase (GMP) | GMP + H2O → Guanosine + Phosphate | periplasm | 3.1.3.5 | ushA or aphA | -
5'-nucleotidase (dCMP) | DCMP + H2O → Deoxycytidine + Phosphate | periplasm | 3.1.3.5, 3.1.3.89 | ushA or aphA | -
5'-nucleotidase (CMP) | CMP + H2O → Cytidine + Phosphate | cytosol | 3.1.3.5, 3.1.3.91 | surE | -
Cytidine deaminase | Cytidine + H2O + H+ → Ammonium + Uridine | cytosol | 3.5.4.5 | cdd | -
Cytidine kinase (GTP) | Cytidine + GTP → CMP + GDP + H+ | cytosol | 2.7.1.48, 2.7.1.213 | udk | -
5'-nucleotidase (CMP) | CMP + H2O → Cytidine + Phosphate | periplasm | 3.1.3.5, 3.1.3.91 | ushA or aphA | -
Nucleoside-triphosphatase (GTP) | GTP + H2O → GDP + H+ + Phosphate | cytosol | 3.6.1.5, 3.6.5.5, 3.6.1.15, 3.6.5.3, 3.6.5.1, 3.6.5.2, 3.6.5.6, 3.6.5.4 | rsgA | -
Nucleoside-triphosphatase (GTP) (periplasm) | GTP + H2O → GDP + H+ + Phosphate | periplasm | 3.6.1.5, 3.6.5.5, 3.6.1.15, 3.6.5.3, 3.6.5.1, 3.6.5.2, 3.6.5.6, 3.6.5.4 | appA | -
5'-nucleotidase (dTMP) | DTMP + H2O → Phosphate + Thymidine | periplasm | 3.1.3.35, 3.1.3.89, 3.1.3.5 | ushA or aphA | -
5'-nucleotidase (dAMP) | DAMP + H2O → Deoxyadenosine + Phosphate | periplasm | 3.1.3.5, 3.1.3.89 | ushA or aphA | -
5'-nucleotidase (AMP) | AMP + H2O → Adenosine + Phosphate | cytosol | 3.1.3.5 | surE | -
Adenosine deaminase | Adenosine + H2O + H+ → Inosine + Ammonium | cytosol | 3.5.4.4 | add | -
Adenosine kinase | Adenosine + ATP → ADP + AMP + H+ | cytosol | 2.7.1.74, 2.7.1.20 | adk | -
5'-nucleotidase (AMP) | AMP + H2O → Adenosine + Phosphate | periplasm | 3.1.3.5 | ushA or aphA | -
5'-nucleotidase (dGMP) | DGMP + H2O → Deoxyguanosine + Phosphate | periplasm | 3.1.3.5, 3.1.3.89 | ushA or aphA | -
Nucleoside triphosphate pyrophosphorylase (gtp) | GTP + H2O → GMP + H+ + Diphosphate | cytosol | 3.6.1.8, 3.6.1.-, 3.6.1.9 | mutT or mazG | -
Nucleoside triphosphate pyrophosphorylase (atp) | ATP + H2O → AMP + H+ + Diphosphate | cytosol | 3.6.1.8, 3.6.1.9 | mazG | -
Nucleoside triphosphate tripolyhydrolase | GTP + H2O → Guanosine + Inorganic triphosphate | cytosol | - | dgt | -
Ribonucleoside-diphosphate reductase (ADP) (glutaredoxin) | ADP + Glutaredoxin (reduced) → DADP + Glutaredoxin (oxidized) + H2O | cytosol | - | (grxB and (nrdE and nrdF)) or (grxC and (nrdE and nrdF)) or (grxD and (nrdE and nrdF)) or (grxA and (nrdE and nrdF)) | -
Deoxyadenylate kinase | ATP + DAMP ⇌ ADP + DADP | cytosol | 2.7.4.11, 2.7.4.13, 2.7.4.3 | adk | -
Nucleoside-diphosphate kinase (ATP:dADP) | ATP + DADP ⇌ ADP + DATP | cytosol | 2.7.4.6 | adk or ndk | -
DATP amine hydrolysis (spontaneous) | DATP + H2O + H+ → DITP(4-) + Ammonium | cytosol | - | none (spontaneous) | -
Nucleoside-triphosphatase (dITP) | DITP(4-) + H2O → DIDP; 2'-deoxyinosine-5'-diphosphate(3-) + H+ + Phosphate | cytosol | - | yjjX | -
Nucleoside triphosphate pyrophosphorylase (ditp) | DITP(4-) + H2O → DIMP C10H12N4O7P + H+ + Diphosphate | cytosol | 3.6.1.66, 3.6.1.- | rdgB | -
5'-nucleotidase (dIMP) | DIMP C10H12N4O7P + H2O → Deoxyinosine + Phosphate | cytosol | - | yfbR or surE | -
Nucleoside triphosphate pyrophosphorylase (datp) | DATP + H2O → DAMP + H+ + Diphosphate | cytosol | 3.6.1.19, 3.6.1.9 | mazG or nudB | -
5'-nucleotidase (dAMP) | DAMP + H2O → Deoxyadenosine + Phosphate | cytosol | 3.1.3.5, 3.1.3.89 | yfbR or surE | -
Deoxyadenosine deaminase | Deoxyadenosine + H2O + H+ → Deoxyinosine + Ammonium | cytosol | 3.5.4.4 | add | -
Ribonucleoside-diphosphate reductase (GDP) | GDP + Reduced thioredoxin → DGDP + H2O + Oxidized thioredoxin | cytosol | 1.17.4.1 | ((nrdA and nrdB) and trxA) or ((nrdA and nrdB) and trxC) | -
Deoxyguanylate kinase (dGMP:ATP) | ATP + DGMP ⇌ ADP + DGDP | cytosol | 2.7.4.13, 2.7.4.12, 2.7.4.8 | gmk | -
Nucleoside-diphosphate kinase (ATP:dGDP) | ATP + DGDP ⇌ ADP + DGTP | cytosol | 2.7.4.6 | adk or ndk | -
Nucleoside triphosphate pyrophosphorylase (dgtp) | DGTP + H2O → DGMP + H+ + Diphosphate | cytosol | 3.6.1.-, 3.6.1.19, 3.6.1.9 | mutT or mazG | -
5'-nucleotidase (dGMP) | DGMP + H2O → Deoxyguanosine + Phosphate | cytosol | 3.1.3.5, 3.1.3.89 | yfbR or surE | -
Nucleoside triphosphate tripolyhydrolase | DGTP + H2O → Deoxyguanosine + Inorganic triphosphate | cytosol | 3.1.5.1 | dgt | -
Ribonucleoside-diphosphate reductase (GDP) (glutaredoxin) | GDP + Glutaredoxin (reduced) → DGDP + Glutaredoxin (oxidized) + H2O | cytosol | - | (grxA and (nrdE and nrdF)) or (grxC and (nrdE and nrdF)) or (grxB and (nrdE and nrdF)) or (grxD and (nrdE and nrdF)) | -
Ribonucleoside-diphosphate reductase (UDP) | Reduced thioredoxin + UDP → DUDP + H2O + Oxidized thioredoxin | cytosol | 1.17.4.1 | ((nrdA and nrdB) and trxA) or ((nrdA and nrdB) and trxC) | -
Ribonucleoside-diphosphate reductase (UDP) (glutaredoxin) | Glutaredoxin (reduced) + UDP → DUDP + Glutaredoxin (oxidized) + H2O | cytosol | - | (grxA and (nrdE and nrdF)) or (grxB and (nrdE and nrdF)) or (grxC and (nrdE and nrdF)) or (grxD and (nrdE and nrdF)) | -
Ribonucleoside-triphosphate reductase (ATP) (flavodoxin) | ATP + 2 Flavodoxin reduced + 2 H+ → DATP + 2 Flavodoxin semi oxidized + H2O | cytosol | - | (fldA and fpr and nrdD and nrdG) or (fldB and fpr and nrdD and nrdG) or (fldA and nrdD) or (fldB and nrdD) | -
Ribonucleoside-triphosphate reductase (GTP) (flavodoxin) | 2 Flavodoxin reduced + GTP + 2 H+ → DGTP + 2 Flavodoxin semi oxidized + H2O | cytosol | - | (fldA and fpr and nrdD and nrdG) or (fldB and fpr and nrdD and nrdG) or (fldA and nrdD) or (fldB and nrdD) | -
Ribonucleoside-diphosphate reductase (ADP) | ADP + Reduced thioredoxin → DADP + H2O + Oxidized thioredoxin | cytosol | 1.17.4.1 | ((nrdA and nrdB) and trxC) or ((nrdA and nrdB) and trxA) | -

Genes: cpdB, rutD, add, ade, adk, cyaA, nudE, nudF, apt, apaH, lysS, amn, codA, cdd, udk, cmk, dcd, gmk, tmk, yeiA, yeiT, tdk, deoA, deoD, dut, nudI, guaD, gpt, hpt, gsk, xdhA, xdhB, xdhC, rihC, rutE, ydfG, nadD, ndk, yfbR, surE, yjjG, ushA, aphA, rsgA, yjjX, appA, mutT, mazG, rdgB, nudG, nudB, dgt, dos, rutC, grxB, nrdE, nrdF, grxC, grxD, grxA, nrdA, nrdB, trxA, trxC, fldA, fpr, nrdD, nrdG, fldB, udp, rutA, rutF, thyA, pyrH, upp, rutB, xapA